Pathway figure: Heterologous GA synthesis pathways in engineered yeast [, , ]
Paper: Cell-based and cell-free biocatalysis for the production of d-glucaric acid. Lu-Zhou Chen, et al. Biotechnol Biofuels. 2020;13:203. PMC7731778, F3
Automatic matches of the figure's words to Homo sapiens gene names (unchecked): MIOX, WDTC1

Caption: Schematic overview of heterologous GA synthesis pathways in engineered yeast [, , ]. Red text indicates key substances in the synthesis pathway of GA. Black and bold text represent heterologous enzymes involved in the production of GA. Myo-inositol (MI) or glucose can be used as the substrate for GA synthesis in vivo. GLK1 glucokinase-1, HXK hexokinase, Ino1 myo-inositol-1-phosphate synthase, Inm1 inositol monophosphatase 1, MIOX myo-inositol oxygenase, PPP pentose phosphate pathway, Udh uronate dehydrogenase
